Causal activity model. Organism: Mus musculus.

1. activity of Hhipl1 [direct assay: PMID 31163988]
   occurs in: extracellular region [PMID 31163988]
2. activity of Hhipl1 [mutant phenotype: PMID 31163988]
   is causally upstream of or within smoothened signaling pathway [mutant phenotype: PMID 31163988]
3. activity of Hhipl1 [mutant phenotype: PMID 31163988]
   is causally upstream of or within step 4 (cell population proliferation) [mutant phenotype: PMID 31163988]
4. cell population proliferation
   occurs in: aortic smooth muscle cell [PMID 31163988]
5. activity of Hhipl1 [mutant phenotype: PMID 31163988]
   is causally upstream of or within step 6 (cell migration) [mutant phenotype: PMID 31163988]
6. cell migration
   occurs in: aortic smooth muscle cell [PMID 31163988]
7. activity of Apoe [genetic interaction: PMID 31163988]
   is causally upstream of or within artery development [genetic interaction: PMID 31163988]
8. activity of Hhipl1 [genetic interaction: PMID 31163988]
   is causally upstream of or within artery development [genetic interaction: PMID 31163988]
9. activity of Ldlr [genetic interaction: PMID 31163988]
   is causally upstream of or within artery development [genetic interaction: PMID 31163988]
10. protein binding, enabled by Hhipl1 [physical interaction: PMID 31163988]
11. protein binding, enabled by Shh [physical interaction: PMID 31163988]

Gene products: Apoe, Hhipl1, Ldlr, Shh

Model: Hhipl1, Ldlr, Apoe mouse PMID:31163988